Regulated entity: RAB13
Type: protein
Organism: Homo sapiens
Identifier: P51153
Protein name: Ras-related protein Rab-13

Curated causal relations that act on it:
1. ANKRD11 (Ankyrin repeat domain-containing protein 11) increases the expression of RAB13 by transcriptional regulation.
  Evidence (PMID 29274743; Mus musculus, brain): Neurite growth-related genes such as Trkb, Bdnf, Gap43, Coronin 1B, and Rab13 are downregulated in ANKRD11-deficient neurons.